NOL11: pathway-derived functional interactions
Reactome functional interaction network. Organism: Homo sapiens.

- NOL11 acts on [activation, same complex, shared input] BMS1, DCAF13, DDX47, DDX49, DDX52, DHX37, EMG1, FBL, FCF1, IMP3, IMP4, KRR1, MPHOSPH10, NOC4L, NOL6, NOP14, NOP56, NOP58, PDCD11, PWP2, RCL1, RPS14, RPS2, RPS6, RPS7, RPS9, RRP36, RRP7A, RRP9, SNU13, TBL3, UTP11, UTP14A, UTP18, UTP20, UTP25, UTP3, UTP6, WDR3, WDR36, WDR46.
- NOL11 acts on and is acted on by [activation, catalysis] XRN2.
- NOL11 is acted on by [activation, catalysis, same reaction] MTREX.
- NOL11 is acted on by [activation, catalysis] EXOSC10, EXOSC5.
- NOL11 is acted on by [activation] BOP1, NOL12, RBM28, RRP1.
- NOL11 is acted on by [catalysis] C1D, EXOSC1, EXOSC2, EXOSC3, EXOSC4, EXOSC6, EXOSC7, EXOSC8, EXOSC9, MPHOSPH6.
- NOL11 is functionally linked, without direction, to [same complex, shared input] HEATR1, UTP15, UTP4, WDR43, WDR75.
- NOL11 is functionally linked, without direction, to [same reaction] FTSJ3, NCL, NIP7, RPS11, RPS13, RPS15A, RPS16, RPS23, RPS24, RPS27, RPS27L, RPS28, RPS3A, RPS5, RPS8.